MNXR97175: Deoxynucleotide carrier (datp), mitochondrial

Reaction: dATP [side 1] + dADP [side 2] = dATP [side 2] + dADP [side 1]
Mass and charge balanced. Transport between compartments.
Compounds:
- dATP (MNXM286; chebi:61404), C10H12N5O12P3, charge -4, SMILES NC1=NC=NC2=C1N=CN2[C@H]1C[C@H](O)[C@@H](COP(=O)([O-])OP(=O)([O-])OP(=O)([O-])[O-])O1
- dADP (MNXM735047; chebi:57667), C10H12N5O9P2, charge -3, SMILES NC1=NC=NC2=C1N=CN2[C@H]1C[C@H](O)[C@@H](COP(=O)([O-])OP(=O)([O-])[O-])O1

The same reaction in each source database:
- BiGG DNDPt7m (Deoxynucleotide carrier (datp), mitochondrial): DADP C10H12N5O9P2 [cytosol] + DATP C10H12N5O12P3 [mitochondrion] = DATP C10H12N5O12P3 [cytosol] + DADP C10H12N5O9P2 [mitochondrion]
- ModelSEED rxn34494 (Deoxynucleotide carrier (datp), mitochondrial; Deoxynucleotide carrier (datp); R_DATPtm): dATP [outside] + dADP [inside] = dATP [inside] + dADP [outside]
- VMH DNDPt7m: dATP [cytosol] + dADP [mitochondrion] => dADP [cytosol] + dATP [mitochondrion]
